Glycan: (Gal)2 (GlcNAc)4 (LFuc)1 (Man)3 (Asn)1
KEGG glycan G11970

[Properties]
* Mass: 1769.6 (Asn)
* Composition: (Gal)2 (GlcNAc)4 (LFuc)1 (Man)3 (Asn)1

[Cross-references]
* CCSD
* GlyTouCan: G78059CC
* JCGGDB: JCGG-STR013729
